Type: protein
Organism: Homo sapiens

Targets:
- [this protein] up-regulates the activity of ATF4 by binding. PMID 31066068
- [this protein] increases the expression of CCND1 by transcriptional regulation (indirect). PMID 15808510

Regulator: NCOA3
Identifier: Q9Y6Q9
Protein name: Nuclear receptor coactivator 3